Curated chemical-gene interactions, Comparative Toxicogenomics Database
Organism: Bos taurus

The compound analog binds to protein:
- DRD2 (PMID 15237387)

Compound: benzimidazole (MeSH C031000)
